# Phosphoribosylformylglycinamidine synthase subunit PurQ (gene PURQ, UniProt Q4JXF1, HMDBP13452); also called FGAM synthase, Formylglycinamide ribonucleotide amidotransferase subunit I, Glutaminase PurQ, Phosphoribosylformylglycinamidine synthase subunit I, FGAR amidotransferase I, FGAR-AT I

Organism: Corynebacterium jeikeium K411
EC: 6.3.5.3, 3.5.1.2
Specific function: Part of the phosphoribosylformylglycinamidine synthase complex involved in the purines biosynthetic pathway. Catalyzes the ATP-dependent conversion of formylglycinamide ribonucleotide (FGAR) and glutamine to yield formylglycinamidine ribonucleotide (FGAM) and glutamate. The FGAM synthase complex is composed of three subunits. PurQ produces an ammonia molecule by converting glutamine to glutamate. PurL transfers the ammonia molecule to FGAR to form FGAM in an ATP-dependent manner. PurS interacts with PurQ and PurL and is thought to assist in the transfer of the ammonia molecule from PurQ to PurL.

## Associated metabolites
Acetamidine

## Pathways
Alanine, aspartate and glutamate metabolism (map00250); Arginine biosynthesis (map00220); Biosynthesis of secondary metabolites (map01110); D-Amino acid metabolism (map00470); IMP biosynthesis via de novo pathway; Purine metabolism (map00230)

## Gene Ontology
Biological process: glutamine metabolic process; 'de novo' IMP biosynthetic process
Cellular component: cytoplasm
Molecular function: ATP binding; glutaminase activity; phosphoribosylformylglycinamidine synthase activity

## References
PMID 15968079